Reaction: hexadecanoate (MNXM108) + 1-20:5(5Z,8Z,11Z,14Z,17Z)-2-lysophosphatidylethanolamine (MNXM1091657) = Phosphatidylethanolamine(20:5(5Z,8Z,11Z,14Z,17Z)/16:0) (MNXM1093900) + H2O (WATER)
Not balanced or not checked.
Compounds:
- hexadecanoate (MNXM108; chebi:7896), C16H31O2, charge -1, SMILES CCCCCCCCCCCCCCCC(=O)[O-]
- 1-20:5(5Z,8Z,11Z,14Z,17Z)-2-lysophosphatidylethanolamine (MNXM1091657; biggM:1agpe205)
- Phosphatidylethanolamine(20:5(5Z,8Z,11Z,14Z,17Z)/16:0) (MNXM1093900; biggM:pe205n3160)
- H2O (WATER; mnx:WATER), H2O, charge 0, SMILES [H]O[H]

The same reaction in each source database:
- BiGG: H+ + Hexadecanoate (n-C16:0) + 1-20:5(5Z,8Z,11Z,14Z,17Z)-2-lysophosphatidylethanolamine = H2O H2O + Phosphatidylethanolamine(20:5(5Z,8Z,11Z,14Z,17Z)/16:0)

Names: Phospholipase A2 (20:5(5Z,8Z,11Z,14Z,17Z)/16:0) (phosphatidylethanolamine)

Source identifiers: BiGG PLA2PE_EPA_PALM_c
MetaNetX MNXR160964
